A lipid-related gene of Homo sapiens (LIPID MAPS Proteome Database).

Summary: Peroxisome proliferators include hypolipidemic drugs, herbicides, leukotriene antagonists, and plasticizers; this term arises because they induce an increase in the size and number of peroxisomes. Peroxisomes are subcellular organelles found in plants and animals that contain enzymes for respiration and for cholesterol and lipid metabolism. The action of peroxisome proliferators is thought to be mediated via specific receptors, called PPARs, which belong to the steroid hormone receptor superfamily. PPARs affect the expression of target genes involved in cell proliferation, cell differentiation and in immune and inflammation responses. Three closely related subtypes (alpha, beta/delta, and gamma) have been identified. This gene encodes the subtype PPAR-alpha, which is a nuclear transcription factor. Multiple alternatively spliced transcript variants have been described for this gene, although the full-length nature of only two has been determined. [provided by RefSeq, Jul 2008]
Similarity: Belongs to the nuclear hormone receptor family.
Similarity: Contains nuclear receptor DNA-binding domain.
KEGG pathways: cAMP signaling pathway; Non-alcoholic fatty liver disease (NAFLD)
GO function: ligand-activated sequence-specific DNA binding RNA polymerase II transcription factor activity (IEA); lipid binding (IEA); RNA polymerase II transcription factor binding transcription factor activity involved in positive regulation of transcription (IEA); sequence-specific DNA binding (IEA); steroid hormone receptor activity (IEA); zinc ion binding (IEA)
GO process: behavioral response to nicotine (IEA); circadian regulation of gene expression (IEA); enamel mineralization (IEA); epidermis development (IEA); fatty acid metabolic process (IEA); heart development (IEA); lipoprotein metabolic process (IEA); negative regulation of appetite (IEA); negative regulation of blood pressure (IEA); negative regulation of neuron death (IEA); negative regulation of protein binding (IEA); negative regulation of transcription regulatory region DNA binding (IEA); positive regulation of fatty acid oxidation (IEA); positive regulation of gluconeogenesis (IEA); regulation of circadian rhythm (IEA); response to hypoxia (IEA); response to insulin (IEA); wound healing (IEA)
GO component: nucleus (IEA)
Domains: Nuclear hormone receptor, ligand-binding; Nuclear hormone receptor, ligand-binding, core; Peroxisome proliferator-activated receptor; Peroxisome proliferator-activated receptor, alpha; Steroid hormone receptor; Zinc finger, NHR/GATA-type; Zinc finger, nuclear hormone receptor-type

Name of this entry: PPARA, peroxisome proliferator-activated receptor alpha (Homo sapiens).